Organism: Oceanicola batsensis HTCC2597
Source: RegPrecise 3
Regulator type: Transcription factor
Regulation mode: repressor
Size: 2 genes in 1 operons
Method: comparative genomics reconstruction; positions are relative to the first gene's start codon

Regulated operons:
- groS-groL. Site: TTAGCACTCGCGTGGTGTGAGTGATAA at -94 (score 7.1). Genes: groS (OB2597_07485): Heat shock protein 60 family co-chaperone GroES; groL (OB2597_07480): Heat shock protein 60 family chaperone GroEL.

Regulon: HrcA regulon
Biological process: Heat shock response
Effector: Heat shock
Regulator family: HrcA
Regulator locus tag: OB2597_12513
Regulog: HrcA - Rhodobacterales
